Candidate Homo sapiens genes, from OCR of the figure and alias matching: APP, NCSTN, IDE, LPL, BAD, BID, CASP3, CASP9, APAF1, SNCA, TNF, GSK3B, CASP7, DAXX, NEFL, NEFM, NEFH, PRPH, CCS, CAT, APOE, ATF6, IMPA2

Caption: Schematic KEGG map representations of signaling pathways involved in Alzheimer's disease (a), Parkinson's disease (b), and amyotrophic lateral sclerosis (c). Oxidative stress-induced alterations in signaling pathways, which cause mitochondrial dysfunction, endoplasmic reticulum (ER) stress, and dysregulation of the ubiquitin-proteasome system (UPS) and the autophagy/lysosomal protein quality control machinery, followed by neuronal death, are also shown. Here, → indicates stimulating effects and — indicates inhibitory effects. (a) AD is characterized by the formation of amyloid precursor protein-derived amyloid β-peptide (Aβ), a major component of senile plaques, which forms oligomers to induce pathways initiated by the following receptors: (i) LRP, an apoE receptor; (ii) amyloid precursor protein (APP), an integral membrane protein, mutations of which cause susceptibility to familial AD; (iii) TNF-α receptor (Fas/TNFR) to activate caspases; (iv) GNAQ (Gq)/G-protein-coupled receptor (GPCR) to stimulate phospholipid C (PLC) followed by the activation of inositol-3-phosphate receptor (IP3R) and ER stress; (v) N-methyl-D-aspartate receptor (NMDAR) to cause hyperphosphorylation of tau receptors, and (vi) voltage-gated (dependent) calcium channels (VDCC) followed by neuronal damage through mitochondrial dysfunction and disruption of calcium release from ER. Presenilin 1 and 2 (PSEN1 and PSEN2) proteins belong to γ-secretases that generate Aβ. (b) PD results from the death of dopaminergic neurons in the substantia nigra pars compacta (SNs). Normally, dopamine active transporter (DAT) pumps dopamine out of the synaptic clefts into the cytoplasm. The early onset of PD is associated with mutations in synuclein-alpha (SNCA), ubiquitin carboxy-terminal hydrolase L1 (UCHL1), PTEN-induced kinase 1 (PINK1), leucine-rich repeat kinase 2 (LRRK2), mitochondrial serine protease 2 (HTRA2), parkin, and parkin-associated protein DJ1 involved in oxidative stress. (c) ALS is a lethal disorder characterized by the death of motor neurons in the brain and spinal cord. Mutations in SOD1 may interfere with the neurofilament heavy polypeptide (NEFH) and the translocation machinery, the translocase of the inner/outer membrane (TIM/TOM) that is involved in familial ALS. Proapoptotic THFα acts through its receptor, TNFR, to induce inflammation and apoptotic cell death. The main glutamate transporter protein, excitatory amino acid transporter (EAAT2), is inhibited by ROS produced by mitochondria. Glutamate acts through its receptor (GluR) to increase calcium release from ER and to enhance oxidative stress and mitochondrial damage. Permission 190019 for usage of the following KEGG pathway images was kindly granted by Kanehisa Laboratories []: map05010—Alzheimer's disease; map05012—Parkinson's disease; map05014—amyotrophic lateral sclerosis (ALS).
Paper: Oxidative Stress and Advanced Lipoxidation and Glycation End Products (ALEs and AGEs) in Aging and Age-Related Diseases. Nurbubu T. Moldogazieva, et al. Oxid Med Cell Longev. 2019;2019:3085756. PMC6710759, F1
Pathway figure: Schematic KEGG map representations of signaling pathways involved in Alzheimer's disease (a), Parkinson's disease (b), and amyotrophic lateral sclerosis (c)
